SEED subsystem: Histidine Biosynthesis

PRPP, from the pentose phosphate pathway, and ATP are the substrates of the first reaction catalyzed by ATP phosphoribosyltransferase (HisA). This is a highly regulated phosphotransferase. HisAa, is an ATP phosphoribosyltransferase catalytic subunit, and HisAb and HisAb2 are ATP phosphoribosyltransferase regulatory subunits that may assist in the formation of the first product of the pathway, phosphoribosyl-ATP. The next three steps in the pathway include phosphoribosyl-ATP pyrophosphatase, phosphoribosyl-AMP cyclohydrolase and phosphoribosylformimino-5-aminoimidazole carboxamide ribotide isomerase (HisB, HisC, and HisD, respectively). Imidazole glycerol phosphate synthase has a cyclase subunit (HisEa) and an amidotransferase subunit (His Eb). These steps are followed by ones catalyzed by imidazoleglycerol-phosphate dehydratase (HisF), and histidinol-phosphate aminotransferase (HisG). Histidinol-phosphatase (HisH), the next step in the pathway, may have an alternative form (HisH2). The final step of the histidine pathway, histidinol dehydrogenase (HisI) produces L-Histidine.

Variant Codes:

1 - pathway is present
missing - the pathway is there, but some genes have not been identified
-1 - pathway is not present
0 - this still needs work

----------------------
The conventions for nomenclature suggested by Roy Jensen and his team are used for the proteins of the Histidine biosynthesis subsystem. Older, corresponding acronyms are given:

New As Above Earlier Nomenclature Role
(as for E.coli)
HisA HisG ATP phosphoribosyltransferase
HisAb HisZ tRNA homolog functioning as regulatory unit
HisB HisI (sometimes HisE) Phosphoribosyl-ATP pyrophosphatase
HisC HisI Phosphoribosyl-AMP cyclohydrolase
HisD HisA Phosphoribosylformimino-5-aminoimidazole
carboxamide ribotide isomerase
HisEa HisF Imidazole glycerol phosphate synthase
cyclase subunit
HisEb HisH Imidazole glycerol phosphate synthase
amidotransferase subunit
HisF HisB Imidazoleglycerol-phosphate dehydratase
HisG HisC Histidinol-phosphate aminotransferase
HisH HisB (sometimes HisK Histidinol-phosphatase
or HisJ)
HisI HisD Histidinol dehydrogenase

=================================================================================================
I use only the variant codes of 0, -1, and 1 (1 meaning "an operational variant probably exists")

hisH is missing in a number of organisms. There are clusters in some of these organisms containing an inositol phosphatase

Observations from Ross Overbeek,
I believe that some of these are, probably, Histidinol-phosphatase (EC 3.1.3.15).

I mentioned this to Joern Kalinowski who works with Corynebacterium at Bielefeld. He wrote
back saying that the gene I pointed to in Corynebacterium was not hisH, but

"although the report on the disruption of the impA gene within the his
gene cluster in Mycobacterium smegmatis did not sound encouraging, some
of our lab work revealed rather exciting news.

We found a histidine-auxotrophic phenotype in Corynebacterium glutamicum
by deleting an impA paralogous gene (NCgl0765). This gene is most
probably the missing hisK homolog." [at the time of this note we were using hisK to reference
the histidinol phosphatase]


This led to the HisH2 assignments in this spreadsheet. However, it is really impossible
without some wet lab work to figure out which of the "inositol phosphatases" are really
HisH. I believe that some of the genes that cluster with the histidine biosynthetic genes
are really hisK, although not all of them. For now, treat the HisK2 calls as quite tentative.

I recently noticed that a set of phosphatases in Neissseria and Haemophilus that I had annotated
as hisK were really involved in cell-wall synthesis.

The whole hisH hisH2 question needs wet lab work. I have tried to call the hisH2s, but the
inositol monophosphatase family will have to be carefully disambuated in the wet lab.

-------------------------


Perhaps it is worth noting that in the Enterobacteriales

6-phosphogluconate dehydrogenase (EC 1.1.1.44)

appears to cluster with Histidine Biosynthesis, although often clearly not on the same strand. The conjecture
would be that the region of DNA is co-regulated (unwrapped?), and that the conversion of 6-phospho-gluconate to rubulose-5-phosphate is co-regulated. I am not sure if this makes sense, but it does seem
possible to me.

====================

Note that in Clostridium thermocellum ATCC 27405,

Phosphoribosylaminoimidazole-succinocarboxamide synthase (EC 6.3.2.6)

is embedded within the histidine biosynthesis cluster.

====================

Note that Chloroflexus aurantiacus appears to have both hisA and hisAb

So does Rhodopseudomonas palustris CGA009

In Brucella abortus the regulatory unit hisAb is adjacent to the tRNA synthetase (6.1.1.21); might
this have been where the duplication occurred?

====================
Note that in general Streptococci are lacking the entire his cluster

with the exeption of Streptococcus thermophilus ACTT BAA-491 and Streptococcus mutans UA159 which seem to have equired the cluster by transposition?




ScenarioInput CompoundsOutput CompoundsPaint on MapStatus in 240292.3



Histidine metabolism (link to KEGG)